Kinetic measurements of one enzymatic reaction
Methanocaldococcus jannaschii: homoaconitate hydratase (EC 4.2.1.36).
  - forward direction; rate law Michaelis-Menten; recombinant; pH 9, 60 °C; kcat 2.5 s^-1, Km(cis-Homo(3)-aconitate) 3.6e-05 ± 6e-06 M, concentration(unknown compound) 0.02 mg/ml, Vmax 3.667e-05 ± 1.5e-06 mol s^-1 g^-1, kcat/Km(cis-Homo(3)-aconitate) 6.8e+04 M^-1 s^-1

Reaction: H2O + cis-Homo(3)-aconitate <-> Homo(3)-citrate (SABIO-RK)